Reactions and enzymes of one metabolic pathway
- precorrin-6A reductase (EC 1.3.1.54): precorrin-6B + NADP+ = precorrin-6A + NADPH + H+
   note: natural substrates
   ids: KEGG R05150; MetaCyc 1.3.1.54-RXN; BRENDA BR1202
- precorrin-6B C5,15-methyltransferase (decarboxylating) (EC 2.1.1.132): 2 S-adenosyl-L-methionine + precorrin-6B = 2 S-adenosyl-L-homocysteine + precorrin-8X + CO2
   note: natural substrates
   ids: KEGG R05149; MetaCyc 2.1.1.132-RXN; BRENDA BR1455
- precorrin-2 C20-methyltransferase (EC 2.1.1.130): S-adenosyl-L-methionine + precorrin-2 = S-adenosyl-L-homocysteine + precorrin-3A + H+
   note: natural substrates
   ids: KEGG R03948; MetaCyc 2.1.1.130-RXN; BRENDA BR1453
- precorrin-3B C17-methyltransferase (EC 2.1.1.131): S-adenosyl-L-methionine + precorrin-3B = S-adenosyl-L-homocysteine + precorrin-4
   note: natural substrates
   ids: KEGG R05180; MetaCyc 2.1.1.131-RXN; BRENDA BR1454
- precorrin-6A synthase (deacetylating) (EC 2.1.1.152): S-adenosyl-L-methionine + precorrin-5 + H2O = S-adenosyl-L-homocysteine + precorrin-6A + acetate
   note: natural substrates
   ids: KEGG R05219; MetaCyc R322-RXN; BRENDA BR47993
- cobalt-factor II C20-methyltransferase (EC 2.1.1.151): S-adenosyl-L-methionine + cobalt-factor II = S-adenosyl-L-homocysteine + cobalt-factor III
   note: natural substrates, protein
   ids: KEGG R05808; MetaCyc 2.1.1.151-RXN; BRENDA BR47994
- cobalt-precorrin-5B (C1)-methyltransferase (EC 2.1.1.195): cobalt-precorrin-5B + S-adenosyl-L-methionine = cobalt-precorrin-6A + S-adenosyl-L-homocysteine
   note: natural substrates
   ids: KEGG R07773; MetaCyc RXN-8764; BRENDA BR49385
- cobalt-precorrin-6B (C15)-methyltransferase [decarboxylating] (EC 2.1.1.196): cobalt-precorrin-6B + S-adenosyl-L-methionine + H+ = cobalt-precorrin-7 + S-adenosyl-L-homocysteine + CO2
   note: The enzyme from Pseudomonas denitrificans has S-adenosyl-L- methionine-dependent methyltransferase and decarboxylase activities.; natural substrates
   ids: KEGG R07774; MetaCyc RXN-8766; BRENDA BR49386
- cobalt-precorrin-4 methyltransferase (EC 2.1.1.271): Cobalt-precorrin 4 + S-Adenosyl-L-methionine <=> Cobalt-precorrin 5A + S-Adenosyl-L-homocysteine
   note: natural substrates
   ids: KEGG R05810; MetaCyc RXN-8762; BRENDA BR50534
- cobalt-precorrin-7 (C5)-methyltransferase (EC 2.1.1.289): cobalt-precorrin-7 + S-adenosyl-L-methionine = cobalt-precorrin-8 + S-adenosyl-L-homocysteine
   note: natural substrates
   ids: KEGG R07775; MetaCyc RXN-8767; BRENDA BR50788
- precorrin-4 C11-methyltransferase (EC 2.1.1.133); cobalt-precorrin-4 methyltransferase (EC 2.1.1.271): S-adenosyl-L-methionine + precorrin-4 = S-adenosyl-L-homocysteine + precorrin-5
   note: natural substrates
   ids: KEGG R05181; MetaCyc 2.1.1.133-RXN; BRENDA BR6348
- no enzyme assigned; precorrin-3B C17-methyltransferase (EC 2.1.1.131): S-adenosyl-L-methionine + cobalt-precorrin-3B = S-adenosyl-L-homocysteine + cobalt-precorrin-4
   note: multi-step reaction; natural substrates, multi-step reaction
   ids: KEGG R05809; MetaCyc RXN-8761; BRENDA BS375288
- precorrin-2 dehydrogenase (EC 1.3.1.76) [Saccharomyces cerevisiae S288C MET8; Escherichia coli K-12 cysG; Bacillus subtilis subsp. subtilis str. 168 sirC]: precorrin-2 + NAD+ = sirohydrochlorin + NADH + H+
   note: multifunctional enzyme: siroheme synthase: precorrin-2 dehydrogenase (R03194+R03947+R02864)   following after R03194, subsequently R02864; natural substrates
   ids: KEGG R03947; MetaCyc DIMETHUROPORDEHYDROG-RXN; BRENDA BR47985
- ferredoxin-NADP+ reductase (EC 1.18.1.2) [Escherichia coli K-12 fpr; Arabidopsis thaliana LFNR1, LFNR2, RFNR1, RFNR2; Bacillus subtilis subsp. subtilis str. 168 ycgT, yumC];  (EC 1.5.1); flavin reductase (NADPH) (EC 1.5.1.30) [Homo sapiens BLVRB; Mus musculus Blvrb]; flavin reductase (NADH) (EC 1.5.1.36); FMN reductase (NADPH) (EC 1.5.1.38) [Saccharomyces cerevisiae S288C ARO2; Escherichia coli K-12 ssuE; Bacillus subtilis subsp. subtilis str. 168 nfrA1]; FMN reductase [NAD(P)H] (EC 1.5.1.39) [Saccharomyces cerevisiae S288C LOT6; Bacillus subtilis subsp. subtilis str. 168 nfrA2]; riboflavin reductase [NAD(P)H] (EC 1.5.1.41) [Escherichia coli K-12 fre]; FMN reductase (NADH) (EC 1.5.1.42) [Escherichia coli K-12 rutF]; FAD reductase [NAD(P)H] (EC 1.5.1.45): FMNH2 + NADP+ = FMN + NADPH + H+
   note: see R05705 (NADH); natural substrates
   ids: KEGG R05706; MetaCyc FMNREDUCT-RXN,RXN-12444; SABIO-RK 5302; BRENDA BR36899
- aerobic 5,6-dimethylbenzimidazole synthase (EC 1.13.11.79): FMNH2 + O2 = 5,6-dimethylbenzimidazole + D-erythrose 4-phosphate + other product(s)
   note: natural substrates, generic
   ids: BRENDA BR49224
- nicotinate-nucleotide-dimethylbenzimidazole phosphoribosyltransferase (EC 2.4.2.21) [Escherichia coli K-12 cobT]; nicotinate D-ribonucleotide:phenol phospho-D-ribosyltransferase (EC 2.4.2.55): beta-nicotinate D-ribonucleotide + 5,6-dimethylbenzimidazole = nicotinate + alpha-ribazole 5'-phosphate + H+
   note: natural substrates
   ids: KEGG R04148; MetaCyc DMBPPRIBOSYLTRANS-RXN; SABIO-RK 3868; BRENDA BR44272
- adenosylcobinamide-GDP ribazoletransferase (EC 2.7.8.26) [Escherichia coli K-12 cobS]: adenosylcobinamide-GDP + alpha-ribazole = GMP + adenosylcobalamin
   note: natural substrates
   ids: KEGG R05223; MetaCyc COBALAMINSYN-RXN; SABIO-RK 4834; BRENDA BR47998
- adenosylcobinamide-GDP ribazoletransferase (EC 2.7.8.26) [Escherichia coli K-12 cobS]: adenosylcobinamide-GDP + alpha-ribazole 5'-phosphate = GMP + adenosylcobalamin 5'-phosphate
   note: natural substrates
   ids: MetaCyc COBALAMIN5PSYN-RXN; SABIO-RK 14707; BRENDA BS370846
- sirohydrochlorin cobaltochelatase (EC 4.99.1.3); sirohydrochlorin ferrochelatase (EC 4.99.1.4) [Saccharomyces cerevisiae S288C MET8; Escherichia coli K-12 cysG; Arabidopsis thaliana SIRB; Bacillus subtilis subsp. subtilis str. 168 sirB]: cobalt-sirohydrochlorin + 2 H+ = sirohydrochlorin + Co2+
   note: natural substrates
   ids: KEGG R05807; MetaCyc 4.99.1.3-RXN; BRENDA BR48008
- adenosylcobyric acid synthase (glutamine-hydrolysing) (EC 6.3.5.10): 4 ATP + adenosylcobyrinic acid a,c-diamide + 4 L-glutamine + 4 H2O = 4 ADP + 4 phosphate + adenosylcobyric acid + 4 L-glutamate
   note: multi-step reaction; natural substrates, multi-step reaction
   ids: KEGG R05225; MetaCyc R345-RXN; BRENDA BR48011
- cobyrinate a,c-diamide synthase (EC 6.3.5.11); hydrogenobyrinic acid a,c-diamide synthase (glutamine-hydrolysing) (EC 6.3.5.9): 2 ATP + hydrogenobyrinic acid + 2 L-glutamine + 2 H2O = 2 ADP + 2 phosphate + hydrogenobyrinic acid a,c-diamide + 2 L-glutamate
   note: multi-step reaction; natural substrates, multi-step reaction
   ids: KEGG R05224; MetaCyc R341-RXN; SABIO-RK 4835; BRENDA BR48014
- cobyrinate a,c-diamide synthase (EC 6.3.5.11); hydrogenobyrinic acid a,c-diamide synthase (glutamine-hydrolysing) (EC 6.3.5.9); no enzyme assigned: 2 ATP + cobyrinate + 2 L-glutamine + 2 H2O = 2 ADP + 2 phosphate + cobyrinate a,c-diamide + 2 L-glutamate
   note: two-step reaction (see R09598+R09599); natural substrates
   ids: KEGG R05815; MetaCyc RXN-8769; SABIO-RK 6681; BRENDA BR49510
- adenosylcobinamide-phosphate synthase (EC 6.3.1.10): Adenosyl cobyrinate hexaamide + D-1-Aminopropan-2-ol O-phosphate + ATP <=> Adenosyl cobinamide phosphate + ADP + Orthophosphate
   note: natural substrates
   ids: KEGG R06529; MetaCyc RXN-6261; BRENDA BR48012
- adenosylcobinamide hydrolase (EC 3.5.1.90): adenosylcobinamide + H2O = adenosylcobyric acid + (R)-1-aminopropan-2-ol
   note: natural substrates
   ids: KEGG R05226; MetaCyc R346-RXN; BRENDA BR48301
- cobalt-precorrin-6A reductase (EC 1.3.1.106): cobalt-precorrin-6B + NAD+ = cobalt-precorrin-6A + NADH + H+
   note: natural substrates
   ids: KEGG R05812; MetaCyc RXN-8765; BRENDA BR50935
- cobalt-precorrin 5A hydrolase (EC 3.7.1.12): cobalt-precorrin-5A + H2O = cobalt-precorrin-5B + acetaldehyde + 2 H+
   note: natural substrates
   ids: KEGG R07772; MetaCyc RXN-8763; BRENDA BR49393
- corrinoid adenosyltransferase (EC 2.5.1.17) [Escherichia coli K-12 btuR; Bacillus subtilis subsp. subtilis str. 168 yvqK]: a reduced flavoprotein + 2 [corrinoid adenosyltransferase]-cob(II)yrinic acid a,c-diamide = an oxidized flavoprotein + 2 [corrinoid adenosyltransferase]-cob(I)yrinic acid a,c-diamide
   note: natural substrates, generic, protein
   ids: BRENDA BR52460
- precorrin-8X methylmutase (EC 5.4.99.61): Precorrin-8X = hydrogenobyrinate
   note: natural substrates
   ids: KEGG R05177; MetaCyc 5.4.1.2-RXN; SABIO-RK 4794; BRENDA BR16
- precorrin-3B synthase (EC 1.14.13.83): precorrin-3A + NADH + H+ + O2 = precorrin-3B + NAD+ + H2O
   note: oxidoreduction, CobG, [Fe-S]; natural substrates
   ids: KEGG R05217; MetaCyc R321-RXN; BRENDA BR47982
- cobalt-precorrin-8 methylmutase (EC 5.4.99.60): cobalt-precorrin-8 = cobyrinate
   note: natural substrates
   ids: KEGG R05814; MetaCyc RXN-8768; BRENDA BR51009
- adenosylcobalamin/alpha-ribazole phosphatase (EC 3.1.3.73) [Escherichia coli K-12 cobC]; hydrogenobyrinic acid a,c-diamide synthase (glutamine-hydrolysing) (EC 6.3.5.9): alpha-ribazole 5'-phosphate + H2O = alpha-ribazole + phosphate
   note: natural substrates
   ids: KEGG R04594; MetaCyc RXN-16788; BRENDA BR47999
- adenosylcobalamin/alpha-ribazole phosphatase (EC 3.1.3.73) [Escherichia coli K-12 cobC]: adenosylcobalamin 5'-phosphate + H2O = coenzyme B12 + phosphate
   note: natural substrates
   ids: MetaCyc RXN-8770; BRENDA BR49541
- cobaltochelatase (EC 6.6.1.2): ATP + hydrogenobyrinic acid a,c-diamide + Co2+ + H2O = ADP + phosphate + cob(II)yrinic acid a,c-diamide
   note: natural substrates
   ids: KEGG R05227; MetaCyc R342-RXN; BRENDA BR48015
- adenosylcobinamide kinase (EC 2.7.1.156) [Escherichia coli K-12 cobU]; adenosylcobinamide-phosphate guanylyltransferase (EC 2.7.7.62) [Escherichia coli K-12 cobU]: Adenosyl cobinamide phosphate + GTP <=> Adenosine-GDP-cobinamide + Diphosphate
   note: natural substrates
   ids: KEGG R05222; MetaCyc COBINPGUANYLYLTRANS-RXN; SABIO-RK 4833; BRENDA BR47996
- corrinoid adenosyltransferase (EC 2.5.1.17) [Escherichia coli K-12 btuR; Bacillus subtilis subsp. subtilis str. 168 yvqK]: 2 ATP + 2 [corrinoid adenosyltransferase]-cob(I)yrinic acid a,c-diamide = 2 triphosphate + 2 adenosylcob(III)yrinic acid a,c-diamide + 2 [corrinoid adenosyltransferase]
   note: natural substrates
   ids: BRENDA BR52461
- corrinoid adenosyltransferase (EC 2.5.1.17) [Escherichia coli K-12 btuR; Bacillus subtilis subsp. subtilis str. 168 yvqK]: 2 cob(II)yrinic acid a,c-diamide + 2 [corrinoid adenosyltransferase] = 2 [corrinoid adenosyltransferase]-cob(II)yrinic acid a,c-diamide
   note: natural substrates
   ids: BRENDA BR52459
Gene names in square brackets are Swiss-Prot proteins with that EC number.

Pathway: vitamin B12 metabolism (BRENDA pathway; reactions matched in BKMS-react)